Relations of Homo sapiens GPX7 in Recon X, through Pathway Commons
Pathway Commons derived these pairs by rule from the database's reactions. Any PMIDs belong to those reactions, and may not test the pair.

GPX7 controls consumption of (5Z,9E,14Z)-(8xi,11R,12S)-11,12-epoxy-8-hydroxyicosa-5,9,14-trienoate [PMID 2377602, 3942774, 9837935, 10224163].
GPX7 controls production of (5Z,9E,14Z)-(8xi,11R,12S)-11,12-epoxy-8-hydroxyicosa-5,9,14-trienoate [PMID 2377602, 3942774, 9837935, 10224163].